Pathway figure: SGLT2 inhibitors suppress epithelial–mesenchymal transition in podocytes under diabetic conditions via downregulating the IGF1R/PI3K pathway
Paper: SGLT2 inhibitors suppress epithelial–mesenchymal transition in podocytes under diabetic conditions via downregulating the IGF1R/PI3K pathway. Ruixue Guo, et al. Front Pharmacol. 2022;13:897167. PMC9550168, F6
Candidate Homo sapiens genes, from OCR of the figure and alias matching: IGF1, IGF1R, SNAI1, ZEB2

Caption: Schematic representation of SGLT2/IGF1R/PI3K-regulated EMT in podocytes under diabetic conditions. (Left) In diabetes, glycemic dysregulation caused the overexpression of SGLT2 in podocytes, which then promoted the formation of an intracellular hyperglycemic microenvironment. In response to high-glucose stimulation, the transcriptional and translational capacities of IGF1R/PI3K signaling were enhanced. At the molecular level, IGF1 and IGF2 expression was increased and closely bound to IGF1 receptors, further activated the phosphorylation of PI3K, and finally led to podocyte dysfunction, such as enhanced EMT. Microscopically, podocyte loss or fusion and glomerular fibrosis occurred. Macroscopically, proteinuria appeared. (Right) When SGLT2 was inhibited, podocyte damage mediated by the IGF1R/PI3K signaling pathway was inhibited, such as decreased IGF1 and IGF2 circulating levels, and increased nephrin and E-cad.
